Relations of Homo sapiens KIF4B in Comparative Toxicogenomics Database, through Pathway Commons

KIF4B is affected by 2,2',4,4'-Tetrabromodiphenyl ether [PMID 31173147]; benzo[a]pyrene [PMID 27901495]; bisphenol A [PMID 25181051, 29275510]; lucanthone [PMID 21148553]; urethane [PMID 28818685].